Pathway: D-alanine biosynthesis
Organism: Xanthomonas oryzae pv. oryzae (strain KACC10331 / KXO85)

Class: Amino-acid biosynthesis

Sub-pathway: D-alanine from L-alanine
Step 1 of 1: Alanine racemase, gene alr (XOO0694), UniProt Q5H522, EC 5.1.1.1
  L-alanine = D-alanine [RHEA:20249]
  Cofactors: pyridoxal 5'-phosphate
  Evidence for the pathway: by sequence model
